Curated chemical-gene interactions, Comparative Toxicogenomics Database (part 4 of 4)
Organism: Homo sapiens

- the compound results in increased apoptotic process, in Joint Capsule, Fibroblasts, Cells, Cultured (PMID 19771181)
- the compound results in increased apoptotic process, in Lung, Fibroblasts, Cells, Cultured (PMID 20045437)
- the compound results in increased apoptotic process, in Lung, Muscle, Smooth, Cells, Cultured (PMID 20045437)
- the compound results in increased apoptotic process, in Endometrium, Stromal Cells, Cells, Cultured (PMID 20427495)
- the compound results in increased apoptotic process, in Hep G2 Cells (PMID 20878096)
- the compound results in increased apoptotic process, in Bile Ducts, Epithelial Cells, Cell Line, Tumor (PMID 21334995)
- the compound results in increased apoptotic process, in Lymphocytes, Tumor Cells, Cultured (PMID 20499237)
- the compound results in increased apoptotic process, in Bone and Bones, Cell Line, Tumor (PMID 16470222)
- [Zoledronic Acid co-treated with the compound] results in increased apoptotic process, in Myeloid Cells, Cell Line, Tumor (PMID 16917207)
- Chloroquine promotes the reaction [[the compound co-treated with Metformin] results in increased autophagosome assembly], in Prostate, Cell Line, Tumor (PMID 25412314)
- [the compound co-treated with Metformin] results in increased autophagosome assembly, in Prostate, Cell Line, Tumor (PMID 25412314)
- [the compound co-treated with Metformin] results in increased autophagy, in Prostate, Cell Line, Tumor (PMID 25412314)
- [Hydroxychloroquine co-treated with the compound] inhibits the reaction [[[Dexamethasone co-treated with beta-glycerophosphoric acid] results in increased osteoblast differentiation] which results in increased bone mineralization], in Mesenchymal Stem Cells, Cells, Cultured (PMID 28975700)
- the compound inhibits the reaction [[[Dexamethasone co-treated with beta-glycerophosphoric acid] results in increased osteoblast differentiation] which results in increased bone mineralization], in Mesenchymal Stem Cells, Cells, Cultured (PMID 28975700)
- the compound affects calcium ion homeostasis, in Hepatocytes, Cells, Cultured (PMID 30426164)
- geranylgeranyl pyrophosphate inhibits the reaction [the compound results in decreased cell cycle], in Lymphocytes, Cell Line, Tumor (PMID 18625202)
- pyrazolanthrone inhibits the reaction [the compound results in decreased cell cycle], in Mammary Glands, Human, Cell Line, Tumor (PMID 17125918)
- the compound results in decreased cell cycle, in Mammary Glands, Human, Cell Line, Tumor (PMID 17125918, 18608208)
- the compound results in decreased cell cycle, in Cell Line, Tumor (PMID 18337644)
- the compound results in decreased cell cycle, in Lymphocytes, Cell Line, Tumor (PMID 18625202)
- the compound results in decreased cell cycle, in Hep G2 Cells (PMID 20878096)
- the compound results in decreased cell cycle, in Lymphocytes, Cell Line (PMID 17928568)
- the compound results in decreased cell cycle, in K562 Cells (PMID 18824851)
- Mevalonic Acid inhibits the reaction [the compound results in increased cell death], in Endothelial Cells, Cell Line (PMID 9070296)
- the compound results in increased cell death, in Endothelial Cells, Cell Line (PMID 9070296)
- the compound results in increased cell death, in Umbilical Veins, Muscle, Smooth, Vascular, Cells, Cultured (PMID 9070296)
- the compound results in increased cell death, in Thorax, Cell Line, Tumor (PMID 24518598)
- the compound results in increased cell death, in Lung, Cell Line, Tumor (PMID 24518598)
- the compound results in increased cell death, in Larynx, Cell Line, Tumor (PMID 24518598)
- the compound affects cell growth, in Hepatocytes, Cells, Cultured (PMID 30426164)
- Cholesterol inhibits the reaction [the compound results in increased cell population proliferation], in Bile Ducts, Epithelial Cells, Cell Line, Tumor (PMID 21334995)
- Eucalyptol promotes the reaction [the compound results in decreased cell population proliferation], in Hep G2 Cells (PMID 24613879)
- Eucalyptol promotes the reaction [the compound results in decreased cell population proliferation], in Lung, Epithelial Cells, Cell Line, Tumor (PMID 24613879)
- geranylgeranyl pyrophosphate inhibits the reaction [the compound results in decreased cell population proliferation], in Lymphocytes, Cell Line, Tumor (PMID 18625202)
- linalool promotes the reaction [the compound results in decreased cell population proliferation], in Hep G2 Cells (PMID 24613879)
- linalool promotes the reaction [the compound results in decreased cell population proliferation], in Lung, Epithelial Cells, Cell Line, Tumor (PMID 24613879)
- Mevalonic Acid inhibits the reaction [the compound results in decreased cell population proliferation], in HL-60 Cells (PMID 10733934)
- Mevalonic Acid inhibits the reaction [the compound results in decreased cell population proliferation], in K562 Cells (PMID 11877052)
- Mevalonic Acid inhibits the reaction [the compound results in decreased cell population proliferation], in Hep G2 Cells (PMID 24613879)
- Mevalonic Acid inhibits the reaction [the compound results in decreased cell population proliferation], in Lung, Epithelial Cells, Cell Line, Tumor (PMID 24613879)
- the compound inhibits the reaction [IGF1 protein results in increased cell population proliferation], in Prostate, Cell Line, Tumor (PMID 18489904)
- the compound inhibits the reaction [TNF protein results in increased cell population proliferation], in Joint Capsule, Fibroblasts (PMID 18203325)
- the compound promotes the reaction [Eucalyptol results in decreased cell population proliferation], in Hep G2 Cells (PMID 24613879)
- the compound promotes the reaction [Eucalyptol results in decreased cell population proliferation], in Lung, Epithelial Cells, Cell Line, Tumor (PMID 24613879)
- the compound promotes the reaction [linalool results in decreased cell population proliferation], in Hep G2 Cells (PMID 24613879)
- the compound promotes the reaction [linalool results in decreased cell population proliferation], in Lung, Epithelial Cells, Cell Line, Tumor (PMID 24613879)
- the compound results in decreased cell population proliferation, in HL-60 Cells (PMID 10733934)
- the compound results in decreased cell population proliferation, in K562 Cells (PMID 11877052, 18824851)
- the compound results in decreased cell population proliferation, in Prostate, Cell Line, Tumor (PMID 18489904)
- the compound results in decreased cell population proliferation, in Lymphocytes, Cell Line, Tumor (PMID 18625202)
- the compound results in decreased cell population proliferation, in Hep G2 Cells (PMID 20878096, 24613879)
- the compound results in decreased cell population proliferation, in Bile Ducts, Epithelial Cells, Cells, Cultured (PMID 21334995)
- the compound results in decreased cell population proliferation, in Mammary Glands, Human, Cell Line, Tumor (PMID 18608208)
- the compound results in decreased cell population proliferation, in Cell Line, Tumor (PMID 18199328)
- the compound results in decreased cell population proliferation, in Endothelial Cells (PMID 15160275)
- the compound results in decreased cell population proliferation, in Ovary, Tumor Cells, Cultured (PMID 21109955)
- the compound results in decreased cell population proliferation, in Bone and Bones, Cell Line, Tumor (PMID 16470222)
- the compound results in decreased cell population proliferation, in Jurkat Cells (PMID 15705602)
- the compound results in decreased cell population proliferation, in B-Lymphocytes, Cell Line, Tumor (PMID 15705602)
- the compound results in decreased cell population proliferation, in Plasma Cells, Cell Line, Tumor (PMID 15705602)
- the compound results in decreased cell population proliferation, in Lung, Epithelial Cells, Cell Line, Tumor (PMID 24613879)
- the compound affects cellular calcium ion homeostasis, in Hepatocytes, Cells, Cultured, Intracellular Space (PMID 35156134)
- [the compound affects cellular calcium ion homeostasis] which results in increased abundance of Calcium, in Hepatocytes, Cells, Cultured, Intracellular Space (PMID 35156134)
- Chloroquine promotes the reaction [[the compound co-treated with Metformin] results in decreased cellular metabolic process], in Prostate, Cell Line, Tumor (PMID 25412314)
- Dexamethasone promotes the reaction [[S63845 results in increased susceptibility to the compound] which results in decreased cellular metabolic process], in Plasma Cells, Cell Line, Tumor (PMID 37956312)
- Dexamethasone promotes the reaction [[venetoclax results in increased susceptibility to the compound] which results in decreased cellular metabolic process], in Plasma Cells, Cell Line, Tumor (PMID 37956312)
- Mevalonic Acid inhibits the reaction [[S63845 co-treated with the compound] results in decreased cellular metabolic process], in Plasma Cells, Cell Line, Tumor (PMID 37956312)
- Mevalonic Acid inhibits the reaction [[S63845 results in increased susceptibility to the compound] which results in decreased cellular metabolic process], in Plasma Cells, Cell Line, Tumor (PMID 37956312)
- Mevalonic Acid inhibits the reaction [[venetoclax co-treated with the compound] results in decreased cellular metabolic process], in Plasma Cells, Cell Line, Tumor (PMID 37956312)
- Mevalonic Acid inhibits the reaction [[venetoclax results in increased susceptibility to the compound] which results in decreased cellular metabolic process], in Plasma Cells, Cell Line, Tumor (PMID 37956312)
- necrostatin-1 inhibits the reaction [[the compound co-treated with Metformin] results in decreased cellular metabolic process], in Prostate, Cell Line, Tumor (PMID 25412314)
- NR3C1 protein affects the reaction [Dexamethasone promotes the reaction [[S63845 results in increased susceptibility to the compound] which results in decreased cellular metabolic process]], in Plasma Cells, Cell Line, Tumor (PMID 37956312)
- NR3C1 protein affects the reaction [Dexamethasone promotes the reaction [[venetoclax results in increased susceptibility to the compound] which results in decreased cellular metabolic process]], in Plasma Cells, Cell Line, Tumor (PMID 37956312)
- RIPK3 protein affects the reaction [necrostatin-1 inhibits the reaction [[the compound co-treated with Metformin] results in decreased cellular metabolic process]], in Prostate, Cell Line, Tumor (PMID 25412314)
- S63845 promotes the reaction [the compound results in decreased cellular metabolic process], in Plasma Cells, Cell Line, Tumor (PMID 37956312)
- [S63845 results in increased susceptibility to the compound] which results in decreased cellular metabolic process, in Plasma Cells, Cell Line, Tumor (PMID 37956312)
- [the compound co-treated with Metformin] results in decreased cellular metabolic process, in Prostate, Cell Line, Tumor (PMID 25412314)
- [the compound co-treated with S63845] results in decreased cellular metabolic process, in Plasma Cells, Cell Line, Tumor (PMID 37956312)
- [the compound co-treated with venetoclax] results in decreased cellular metabolic process, in Plasma Cells, Cell Line, Tumor (PMID 37956312)
- the compound inhibits the reaction [2-tert-butylhydroquinone results in decreased cellular metabolic process], in Neurons, Cell Line, Tumor (PMID 31311324)
- the compound inhibits the reaction [Paraquat results in decreased cellular metabolic process], in Neurons, Cell Line, Tumor (PMID 31311324)
- the compound results in decreased cellular metabolic process, in Plasma Cells, Cell Line, Tumor (PMID 37956312)
- venetoclax promotes the reaction [the compound results in decreased cellular metabolic process], in Plasma Cells, Cell Line, Tumor (PMID 37956312)
- [venetoclax results in increased susceptibility to the compound] which results in decreased cellular metabolic process, in Plasma Cells, Cell Line, Tumor (PMID 37956312)
- [Eucalyptol co-treated with the compound] results in decreased cholesterol biosynthetic process, in Lung, Epithelial Cells, Cell Line, Tumor (PMID 24613879)
- Eucalyptol promotes the reaction [the compound results in decreased cholesterol biosynthetic process], in Hep G2 Cells (PMID 24613879)
- linalool promotes the reaction [the compound results in decreased cholesterol biosynthetic process], in Hep G2 Cells (PMID 24613879)
- linalool promotes the reaction [the compound results in decreased cholesterol biosynthetic process], in Lung, Epithelial Cells, Cell Line, Tumor (PMID 24613879)
- the compound promotes the reaction [Eucalyptol results in decreased cholesterol biosynthetic process], in Hep G2 Cells (PMID 24613879)
- the compound promotes the reaction [linalool results in decreased cholesterol biosynthetic process], in Hep G2 Cells (PMID 24613879)
- the compound promotes the reaction [linalool results in decreased cholesterol biosynthetic process], in Lung, Epithelial Cells, Cell Line, Tumor (PMID 24613879)
- the compound results in decreased cholesterol biosynthetic process, in Hep G2 Cells (PMID 24613879)
- the compound results in decreased cholesterol biosynthetic process, in Lung, Epithelial Cells, Cell Line, Tumor (PMID 24613879)
- [geraniol co-treated with the compound] affects cholesterol metabolic process, in Hep G2 Cells (PMID 21735455)
- [[geraniol co-treated with the compound] affects cholesterol metabolic process] which results in decreased abundance of Cholesterol, in Hep G2 Cells (PMID 21735455)
- the compound results in decreased glucose catabolic process, in Hep G2 Cells (PMID 26616219)
- the compound inhibits the reaction [1-Methyl-4-phenylpyridinium results in increased glutathione metabolic process], in Neural Stem Cells, Cell Line, Tumor (PMID 30513525)
- the compound inhibits the reaction [[1-Methyl-4-phenylpyridinium results in increased glutathione metabolic process] which results in decreased abundance of Glutathione], in Neural Stem Cells, Cell Line, Tumor (PMID 30513525)
- the compound affects lipid biosynthetic process, in Hepatocytes, Cells, Cultured (PMID 30426164)
- the compound affects lipid metabolic process, in Hepatocytes, Cells, Cultured (PMID 35156134)
- [the compound affects lipid metabolic process] which results in increased abundance of Phospholipids, in Hepatocytes, Cells, Cultured (PMID 35156134)
- the compound inhibits the reaction [1-Methyl-4-phenylpyridinium results in increased lipid oxidation], in Neural Stem Cells, Cell Line, Tumor (PMID 30513525)
- the compound inhibits the reaction [[1-Methyl-4-phenylpyridinium results in increased lipid oxidation] which results in increased abundance of Malondialdehyde], in Neural Stem Cells, Cell Line, Tumor (PMID 30513525)
- [[the compound co-treated with Metformin] results in increased negative regulation of mitotic cell cycle] which results in increased mitotic G1 phase, in Prostate, Cell Line, Tumor (PMID 25412314)
- [[the compound co-treated with Metformin] results in increased negative regulation of mitotic cell cycle] which results in decreased mitotic S phase, in Prostate, Cell Line, Tumor (PMID 25412314)
- necrostatin-1 inhibits the reaction [[the compound co-treated with Metformin] results in increased necrotic cell death], in Prostate, Cell Line, Tumor (PMID 25412314)
- RIPK3 protein affects the reaction [necrostatin-1 inhibits the reaction [[the compound co-treated with Metformin] results in increased necrotic cell death]], in Prostate, Cell Line, Tumor (PMID 25412314)
- [the compound co-treated with Metformin] results in increased necrotic cell death, in Prostate, Cell Line, Tumor (PMID 25412314)
- actein promotes the reaction [the compound results in increased negative regulation of cell population proliferation], in Mammary Glands, Human, Cell Line, Tumor (PMID 29969672)
- actein promotes the reaction [the compound results in increased negative regulation of cell population proliferation], in HT29 Cells (PMID 29969672)
- geraniol promotes the reaction [the compound results in increased negative regulation of cell population proliferation], in Hep G2 Cells (PMID 21735455)
- Mevalonic Acid inhibits the reaction [the compound results in increased negative regulation of cell population proliferation], in Hep G2 Cells (PMID 23668785)
- NFE2L2 promotes the reaction [the compound inhibits the reaction [1-Methyl-4-phenylpyridinium results in increased negative regulation of cell population proliferation]], in Neural Stem Cells, Cell Line, Tumor (PMID 30513525)
- Plant Extracts promotes the reaction [the compound results in increased negative regulation of cell population proliferation], in Mammary Glands, Human, Cell Line, Tumor (PMID 29969672)
- Plant Extracts promotes the reaction [the compound results in increased negative regulation of cell population proliferation], in HT29 Cells (PMID 29969672)
- the compound inhibits the reaction [1-Methyl-4-phenylpyridinium results in increased negative regulation of cell population proliferation], in Neural Stem Cells, Cell Line, Tumor (PMID 30513525)
- the compound promotes the reaction [geraniol results in increased negative regulation of cell population proliferation], in Hep G2 Cells (PMID 21735455)
- the compound results in increased negative regulation of cell population proliferation, in Mammary Glands, Human, Cell Line, Tumor (PMID 29969672)
- the compound results in increased negative regulation of cell population proliferation, in HT29 Cells (PMID 29969672)
- the compound results in increased negative regulation of cell population proliferation, in Hep G2 Cells (PMID 21735455, 23668785)
- the compound results in increased negative regulation of cell population proliferation, in Neural Stem Cells, Cell Line, Tumor (PMID 30513525)
- Resveratrol promotes the reaction [the compound affects negative regulation of cholesterol biosynthetic process], in Endometrium, Stromal Cells, Cells, Cultured (PMID 23386644)
- the compound affects negative regulation of cholesterol biosynthetic process, in Endometrium, Stromal Cells, Cells, Cultured (PMID 23386644)
- [the compound co-treated with Metformin] results in increased negative regulation of mitotic cell cycle, in Prostate, Cell Line, Tumor (PMID 25412314)
- the compound inhibits the reaction [1-Methyl-4-phenylpyridinium results in increased negative regulation of superoxide dismutase activity], in Neural Stem Cells, Cell Line, Tumor (PMID 30513525)
- the compound results in increased nitric oxide biosynthetic process, in Human Umbilical Vein Endothelial Cells (PMID 25517390)
- [Hydroxychloroquine co-treated with the compound] inhibits the reaction [[Dexamethasone co-treated with beta-glycerophosphoric acid] results in increased osteoblast differentiation], in Mesenchymal Stem Cells, Cells, Cultured (PMID 28975700)
- the compound inhibits the reaction [[Dexamethasone co-treated with beta-glycerophosphoric acid] results in increased osteoblast differentiation], in Mesenchymal Stem Cells, Cells, Cultured (PMID 28975700)
- the compound affects phospholipid biosynthetic process, in Hepatocytes, Cells, Cultured (PMID 30426164)
- the compound inhibits the reaction [Coal Ash results in increased positive regulation of apoptotic process], in Neural Stem Cells, Cell Line, Tumor (PMID 26773838)
- Mevalonic Acid inhibits the reaction [the compound results in increased positive regulation of cell death], in Breast, Cell Line, Tumor (PMID 24964743)
- the compound results in increased positive regulation of cell death, in Breast, Cell Line, Tumor (PMID 24964743)
- the compound results in increased positive regulation of cell death, in Liver, Cell Line, Tumor (PMID 25578243)
- the compound results in increased positive regulation of cell death, in Myoblasts, Skeletal, Cell Line, Tumor (PMID 25578243)
- the compound inhibits the reaction [Coal Ash results in increased positive regulation of cellular senescence], in Neural Stem Cells, Cell Line, Tumor (PMID 26773838)
- Mevalonic Acid inhibits the reaction [the compound results in decreased positive regulation of protein geranylgeranylation], in Liver, Cell Line, Tumor (PMID 25578243)
- Mevalonic Acid inhibits the reaction [the compound results in decreased positive regulation of protein geranylgeranylation], in Myoblasts, Skeletal, Cell Line, Tumor (PMID 25578243)
- the compound results in decreased positive regulation of protein geranylgeranylation, in Liver, Cell Line, Tumor (PMID 25578243)
- the compound results in decreased positive regulation of protein geranylgeranylation, in Myoblasts, Skeletal, Cell Line, Tumor (PMID 25578243)
- the compound promotes the reaction [Coal Ash results in increased positive regulation of protein import into nucleus], in Neural Stem Cells, Cell Line, Tumor (PMID 26773838)
- the compound promotes the reaction [[Coal Ash results in increased positive regulation of protein import into nucleus] which affects the localization of NFE2L2 protein], in Neural Stem Cells, Cell Line, Tumor (PMID 26773838)
- the compound results in increased positive regulation of protein import into nucleus, in Neural Stem Cells, Cell Line, Tumor (PMID 26773838)
- [the compound results in increased positive regulation of protein import into nucleus] which affects the localization of NFE2L2 protein, in Neural Stem Cells, Cell Line, Tumor (PMID 26773838)
- the compound inhibits the reaction [1-Methyl-4-phenylpyridinium results in increased positive regulation of reactive oxygen species biosynthetic process], in Neural Stem Cells, Cell Line, Tumor (PMID 30513525)
- the compound inhibits the reaction [Coal Ash results in increased positive regulation of superoxide anion generation], in Neural Stem Cells, Cell Line, Tumor (PMID 26773838)
- the compound results in decreased protein geranylgeranylation, in Plasma Cells, Cell Line, Tumor (PMID 37956312)
- the compound results in decreased protein prenylation, in Lymphocytes, Cell Line, Transformed (PMID 27377765)
- the compound results in decreased protein prenylation, in THP-1 Cells (PMID 27377765)
- the compound results in decreased protein prenylation, in Blood, Leukocytes, Mononuclear (PMID 27377765)
- the compound affects reactive oxygen species biosynthetic process, in Hepatocytes, Cells, Cultured (PMID 30426164)
- the compound affects reactive oxygen species metabolic process, in Hep G2 Cells (PMID 35156134)
- the compound affects reactive oxygen species metabolic process, in Hepatocytes, Cells, Cultured (PMID 35156134)
- [the compound affects reactive oxygen species metabolic process] which results in increased abundance of Reactive Oxygen Species, in Hep G2 Cells (PMID 35156134)
- [the compound affects reactive oxygen species metabolic process] which results in increased abundance of Reactive Oxygen Species, in Hepatocytes, Cells, Cultured (PMID 35156134)
- [the compound co-treated with Ramipril] results in decreased regulation of blood pressure, in Cardiovascular System (PMID 15184351)
- the compound affects regulation of heart rate, in Heart (PMID 17055290)
- [geraniol co-treated with the compound] affects regulation of lipid biosynthetic process, in Hep G2 Cells (PMID 21735455)
- [[geraniol co-treated with the compound] affects regulation of lipid biosynthetic process] which results in increased chemical synthesis of Phosphatidylinositols, in Hep G2 Cells (PMID 21735455)
- [[geraniol co-treated with the compound] affects regulation of lipid biosynthetic process] which results in increased chemical synthesis of Phosphatidylserines, in Hep G2 Cells (PMID 21735455)
- geraniol inhibits the reaction [the compound affects regulation of lipid biosynthetic process], in Hep G2 Cells (PMID 21735455)
- geraniol inhibits the reaction [[the compound affects regulation of lipid biosynthetic process] which results in decreased chemical synthesis of Lanosterol], in Hep G2 Cells (PMID 21735455)
- geraniol promotes the reaction [the compound affects regulation of lipid biosynthetic process], in Hep G2 Cells (PMID 21735455)
- geraniol promotes the reaction [[the compound affects regulation of lipid biosynthetic process] which results in increased chemical synthesis of Fatty Acids], in Hep G2 Cells (PMID 21735455)
- geraniol promotes the reaction [[the compound affects regulation of lipid biosynthetic process] which results in increased chemical synthesis of Phosphatidylcholines], in Hep G2 Cells (PMID 21735455)
- geraniol promotes the reaction [[the compound affects regulation of lipid biosynthetic process] which results in increased chemical synthesis of Sphingomyelins], in Hep G2 Cells (PMID 21735455)
- the compound affects regulation of lipid biosynthetic process, in Hep G2 Cells (PMID 21735455)
- [the compound affects regulation of lipid biosynthetic process] which results in decreased chemical synthesis of Cholesterol, in Hep G2 Cells (PMID 21735455)
- [the compound affects regulation of lipid biosynthetic process] which results in decreased chemical synthesis of Lanosterol, in Hep G2 Cells (PMID 21735455)
- [the compound affects regulation of lipid biosynthetic process] which results in increased chemical synthesis of Cholesterol Esters, in Hep G2 Cells (PMID 21735455)
- [the compound affects regulation of lipid biosynthetic process] which results in increased chemical synthesis of Fatty Acids, in Hep G2 Cells (PMID 21735455)
- [the compound affects regulation of lipid biosynthetic process] which results in increased chemical synthesis of Phosphatidylcholines, in Hep G2 Cells (PMID 21735455)
- [the compound affects regulation of lipid biosynthetic process] which results in increased chemical synthesis of Phosphatidylethanolamines, in Hep G2 Cells (PMID 21735455)
- [the compound affects regulation of lipid biosynthetic process] which results in increased chemical synthesis of Sphingomyelins, in Hep G2 Cells (PMID 21735455)
- [the compound affects regulation of lipid biosynthetic process] which results in increased chemical synthesis of Triglycerides, in Hep G2 Cells (PMID 21735455)
- the compound inhibits the reaction [geraniol affects regulation of lipid biosynthetic process], in Hep G2 Cells (PMID 21735455)
- the compound inhibits the reaction [[geraniol affects regulation of lipid biosynthetic process] which results in increased chemical synthesis of Squalene], in Hep G2 Cells (PMID 21735455)
- the compound promotes the reaction [geraniol affects regulation of lipid biosynthetic process], in Hep G2 Cells (PMID 21735455)
- the compound promotes the reaction [[geraniol affects regulation of lipid biosynthetic process] which results in increased chemical synthesis of Sphingomyelins], in Hep G2 Cells (PMID 21735455)
- the compound promotes the reaction [[geraniol affects regulation of lipid biosynthetic process] which results in increased chemical synthesis of Triglycerides], in Hep G2 Cells (PMID 21735455)
- Bongkrekic Acid inhibits the reaction [the compound results in decreased regulation of mitochondrial membrane potential], in Prostate, Cell Line, Tumor (PMID 18679777)
- Cyclosporine inhibits the reaction [the compound results in decreased regulation of mitochondrial membrane potential], in Prostate, Cell Line, Tumor (PMID 18679777)
- Mevalonic Acid inhibits the reaction [the compound results in decreased regulation of mitochondrial membrane potential], in Lung, Muscle, Smooth, Cells, Cultured (PMID 20045437)
- Mevalonic Acid inhibits the reaction [the compound results in decreased regulation of mitochondrial membrane potential], in Lung, Fibroblasts, Cells, Cultured (PMID 20045437)
- the compound results in decreased regulation of mitochondrial membrane potential, in Prostate, Cell Line, Tumor (PMID 18679777)
- the compound results in decreased regulation of mitochondrial membrane potential, in Lung, Muscle, Smooth, Cells, Cultured (PMID 20045437)
- the compound results in decreased regulation of mitochondrial membrane potential, in Lung, Fibroblasts, Cells, Cultured (PMID 20045437)
- Tacrolimus inhibits the reaction [the compound results in decreased regulation of mitochondrial membrane potential], in Prostate, Cell Line, Tumor (PMID 18679777)
- Acetylcysteine inhibits the reaction [the compound results in increased response to oxidative stress], in Mammary Glands, Human, Cell Line, Tumor (PMID 18608208)
- the compound results in increased response to oxidative stress, in Lung, Muscle, Smooth, Cells, Cultured (PMID 20045437)
- the compound results in increased response to oxidative stress, in Lung, Fibroblasts, Cells, Cultured (PMID 20045437)
- the compound results in increased response to oxidative stress, in Mammary Glands, Human, Cell Line, Tumor (PMID 18608208)
- [the compound co-treated with Metformin] results in increased ripoptosome, in Prostate, Cell Line, Tumor (PMID 25412314)
- the compound inhibits the reaction [[osteum affects triglyceride metabolic process] which results in increased abundance of Triglycerides], in Hep G2 Cells (PMID 33596472)
- the compound results in increased vasodilation, in Brachial Artery (PMID 20018286)

Compound: Simvastatin (MeSH D019821)
